# phoPQ

Organism: Escherichia coli K-12 MG1655
Source: RegulonDB 14.5
Location: 1188316-1190447, reverse strand
Promoter sequences: the transcription start is the capital letter

Genes in order:
1. phoP (b1130): DNA-binding transcriptional dual regulator PhoP
2. phoQ (b1129): sensor histidine kinase PhoQ

Transcription units:
- phoP, phoQ, from promoter phoPp3 (sigma32), start -44 from phoP, sequence tttttcactttacctcccctccccgctggtttatttaatgtttacccccataaccacataAtcgcgttacactattttaat. Weak evidence, PMID 1729240, 23274360.
- phoQ, from promoter phoQp5 (sigma24), start -164 from phoQ, sequence ctgaccgcgttcgaatacactattatggaaacgttgatacgcaataatggcaaagtggtcAgcaaagattcgttaatgctc; activated by PhoB-phosphorylated. Weak evidence, PMID 23274360.
- phoP, phoQ, from promoter phoPp1, start -36 from phoP, sequence tttacctcccctccccgctggtttatttaatgtttacccccataaccacataatcgcgttAcactattttaataattaaga; repressed by PhoP-phosphorylated, MicA, GcvB. Weak evidence, PMID 1729240, 23274360.
- phoP, phoQ, from promoter phoPp2, start -61 from phoP, sequence gattatccgctttttattttttcactttacctcccctccccgctggtttatttaatgtttAcccccataaccacataatcg; activated by PhoP-phosphorylated. Unrated evidence, PMID 1729240, 23274360, 27471053.
